LINC complex, SUN1-SYNE3 variant
Organism: Homo sapiens
Complex Portal accession: CPX-7673
Also called: SUN1-KASH3 complex; Linker of Nucleoskeleton and Cytoskeleton complex; SUN1-Nesprin3 complex
Assembly: Heterododecamer

Forms immediately below the outer nuclear membrane and traverses the nuclear envelope to mechanically couple cytoskeletal and nuclear components across the nuclear envelope, allowing the transmission of force. SYNE3 interacts with intermediate filaments via the adapter protein plectin (Q15149).

Properties: Forms a 6:6 complex in which two constituent 3:3 complexes, two SUN trimers and three KASH dimers, are joined by a hinge formed by SUN's trimeric C-terminal heads interacting head-to-head..SUN proteins cross the approximately 50 nm peri-nuclear space and the inner nuclear membrane, enabling their N-termini to bind to nuclear structures. KASH domain proteins cross the outer nuclear membrane and have large cytoplasmic extensions to enable their N-termini to bind to the cytoskeleton. Higher order assemblies allow the formation of a branched LINC complex network

Gene Ontology: cytoskeleton-nuclear membrane anchor activity (GO:0140444); meiotic nuclear membrane microtubule tethering complex (GO:0034993)

Components:
- SUN1 (SUN domain-containing protein 1, UniProt O94901), 6 copies
- SYNE3 (Nesprin-3, UniProt Q6ZMZ3), 6 copies

Evidence: biological system reconstruction evidence based on paralogy evidence used in manual assertion (ECO:0005546)
References: PMID 33393904, PMID 22632968, PMID 33058875